Phosphatidylglycerol biosynthesis in Schizosaccharomyces pombe (strain 972 / ATCC 24843) (Fission yeast)

Class: Phospholipid metabolism

Sub-pathway: phosphatidylglycerol from CDP-diacylglycerol
Step 1 of 2: CDP-diacylglycerol--glycerol-3-phosphate 3-phosphatidyltransferase, gene pgs1, UniProt Q9HDW1, EC 2.7.8.5
  a CDP-1,2-diacyl-sn-glycerol + sn-glycerol 3-phosphate = a 1,2-diacyl-sn-glycero-3-phospho-(1'-sn-glycero-3'-phosphate) + CMP + H(+) [RHEA:12593]
  Location: Mitochondrion
  Function: Functions in the biosynthesis of the anionic phospholipids phosphatidylglycerol and cardiolipin.
Step 2 of 2: Probable phosphatidylglycerophosphatase, mitochondrial, gene gep4, UniProt Q9Y7U3, EC 3.1.3.27
  a 1,2-diacyl-sn-glycero-3-phospho-(1'-sn-glycero-3'-phosphate) + H2O = a 1,2-diacyl-sn-glycero-3-phospho-(1'-sn-glycerol) + phosphate [RHEA:33751]
  Location: Mitochondrion inner membrane; Peripheral membrane protein; Matrix side
  Function: Phosphatidylglycerophosphatase involved in the biosynthesis of cardiolipin (CL), a unique dimeric phosphoglycerolipid predominantly present in mitochondrial membranes and which has important functions for cellular energy metabolism, mitochondrial dynamics and the initiation of apoptotic pathways.
